CPEB1 (cytoplasmic polyadenylation element binding protein 1)
Signalling relations curated in SPIKE. Organism: Homo sapiens.

- Upstream: AURKA activates (+) CPEB1 by phosphorylation [Marumoto 2005, PMID 15630414]